MNXR202594: reaction in the MetaNetX namespace

Reaction: diphosphate + isochorismoyl-L-glutamate + H(+) + AMP = ATP + L-glutamate + isochorismate
Mass and charge balanced.
Compounds:
- diphosphate (MNXM11; chebi:33019), HO7P2, charge -3, SMILES [H]OP(=O)([O-])OP(=O)([O-])[O-]
- isochorismoyl-L-glutamate (MNXM1379597; chebi:195519), C15H14NO9, charge -3, SMILES C=C(O[C@H]1C=CC=C(C(=O)[O-])[C@@H]1O)C(=O)N[C@@H](CCC(=O)[O-])C(=O)[O-]
- H(+) (MNXM1; mnx:PROTON), H, charge 1, SMILES [H+]
- AMP (MNXM728294; chebi:456215), C10H12N5O7P, charge -2, SMILES NC1=NC=NC2=C1N=CN2[C@@H]1O[C@H](COP(=O)([O-])[O-])[C@@H](O)[C@H]1O
- ATP (MNXM3; chebi:30616), C10H12N5O13P3, charge -4, SMILES NC1=NC=NC2=C1N=CN2[C@@H]1O[C@H](COP(=O)([O-])OP(=O)([O-])OP(=O)([O-])[O-])[C@@H](O)[C@H]1O
- L-glutamate (MNXM741173; chebi:29985), C5H8NO4, charge -1, SMILES [NH3+][C@@H](CCC(=O)[O-])C(=O)[O-]
- isochorismate (MNXM799; chebi:29780), C10H8O6, charge -2, SMILES C=C(O[C@H]1C=CC=C(C(=O)[O-])[C@@H]1O)C(=O)[O-]

The same reaction in each source database:
- MetaCyc RXN-22683: isochorismate + L-glutamate + ATP => isochorismoyl-L-glutamate + AMP + diphosphate + H+
- Rhea 77091: isochorismate + L-glutamate + ATP = isochorismoyl-L-glutamate + AMP + diphosphate + H(+)
